Organism: Candida albicans SC5314
Source: YEASTRACT+ (part 1 of 2)
Targets: 2644 genes: 0 with DNA binding evidence, 2644 with expression evidence, 0 with both
Sign: positive means that the factor raises the gene's expression

RNA-seq - wt vs TF mutant (indirect evidence; PMID 28348062). Strain SC5314. Condition: Galactose growth + GlcNAc during 30 min, 37.C. Genes positively regulated (799):
AAF1, AAT22, ABP2, ACF2, ACH1, ADO1, AFG1, AGT1, AFT2, ALG9, ALK2, ALP1, ALS1, APA2, APL4, APM4, ARE2, ARO10, ARP9, ASK1, ASM3, ASR2, AXL1, BEM2, BFA1,
BIG1, BMT6, BMT9, BUD22, BUD31, C1_00020C_A, C1_00090W_A, C1_00210C_A, C1_00370W_A, C1_00510W_A, C1_00980W_A, C1_01150C_A, C1_01160C_A, C1_01180C_A, C1_01580W_A, C1_01680C_A, C1_01900C_A, C1_01940C_A, C1_01950C_A, C1_02090C_A, C1_02160W_A, ATG5, C1_02220C_A, C1_02270C_A, C1_02410C_A,
C1_02430C_A, C1_02490C_A, MNN44, C1_02720W_A, C1_02850W_A, ATG17, C1_03050W_A, C1_03280W_A, C1_03360W_A, C1_03490W_A, C1_03510C_A, C1_03690W_A, C1_03750W_A, C1_03830C_A, C1_04030W_A, BST1, C1_04350C_A, C1_04460C_A, C1_04470C_A, C1_04530C_A, C1_04700C_A, C1_04780C_A, C1_04910C_A, C1_04930C_A, C1_04970W_A,
C1_05270C_A, C1_05280W_A, C1_05800C_A, C1_06510C_A, C1_06720C_A, C1_06920C_A, C1_07090C_A, C1_07100C_A, C1_07340W_A, C1_07400C_A, C1_07790C_A, ECO1, C1_07840W_A, C1_08440C_A, C1_08470W_A, C1_08520C_A, C1_08610C_A, PRP11, C1_08820C_A, C1_09110W_A, C1_09220W_A, C1_09610W_A, C1_09750W_A, C1_09940W_A, C1_10170W_A,
C1_10240C_A, C1_10410W_A, C1_10420C_A, C1_10500W_A, C1_10710C_A, C1_10880W_A, C1_10920W_A, C1_11090C_A, C1_11100W_A, C1_11510C_A, C1_11560C_A, C1_11740W_A, C1_11860W_A, C1_11900C_A, C1_12140W_A, C1_12150C_A, C1_12280C_A, C1_12370W_A, C1_12470W_A, C1_12480W_A, C1_12660W_A, C1_12700W_A, C1_12750C_A, C1_12900W_A, C1_13010W_A,
C1_13060C_A, C1_13100W_A, C1_13390W_A, APL1, C1_14050C_A, C1_14160W_A, C1_14200W_A, C1_14270W_A, C1_14310W_A, C1_14330W_A, C2_00090W_A, RSC58, C2_00730C_A, RSC4, C2_00840W_A, C2_00880W_A, C2_00890W_A, C2_01420C_A, C2_01630W_A, C2_01650W_A, C2_01660C_A, C2_01730W_A, C2_01740C_A, C2_01800W_A, C2_02270C_A,
C2_02280W_A, C2_02420C_A, C2_02660W_A, C2_02930C_A, C2_03110W_A, C2_03410W_A, C2_03450W_A, C2_03560C_A, C2_03580W_A, C2_03890W_A, C2_03950W_A, C2_04300C_A, C2_04320W_A, C2_04730W_A, C2_04750W_A, C2_04790C_A, C2_04820W_A, C2_04960C_A, C2_05050C_A, C2_05300C_A, C2_05670C_A, C2_06030W_A, C2_06200C_A, CIS302, C2_06770W_A,
C2_07030C_A, ZTA1, C2_07190C_A, C2_07250C_A, C2_07290W_A, C2_07410W_A, NAM8, C2_07680W_A, C2_07980W_A, C2_08160C_A, C2_08690C_A, C2_08840W_A, C2_08850C_A, FPK1, C2_09180W_A, PPR11, C2_09540W_A, C2_09660W_A, C2_09670C_A, C2_09690C_A, C2_09780C_A, COE1, C2_09820W_A, C2_10060C_A, C2_10700C_A,
C2_10730W_A, ORC2, C2_10810W_A, C3_00390W_A, C3_00950C_A, C3_01150C_A, C3_01260C_A, C3_01340W_A, C3_01570W_A, C3_01660W_A, SCM3, C3_01790C_A, C3_01800C_A, C3_01850W_A, C3_02210C_A, C3_02570W_A, C3_02690C_A, C3_03190C_A, C3_03210W_A, C3_03440C_A, C3_03470W_A, C3_03820C_A, C3_03840C_A, C3_04620C_A, C3_04750W_A,
C3_05080W_A, C3_05090C_A, C3_05550C_A, C3_06050C_A, C3_06240C_A, C3_06350W_A, C3_06540C_A, C3_06600C_A, C3_07240W_A, C3_07280C_A, C3_07290W_A, C3_07550C_A, C3_07690C_A, VMA6, C4_00030C_A, C4_00050W_A, C4_00190W_A, C4_00290C_A, C4_00420C_A, C4_00490W_A, C4_00660W_A, C4_00910C_A, C4_01280C_A, C4_01470W_A, C4_01640C_A,
C4_01650C_A, C4_01760W_A, C4_02040W_A, C4_02090C_A, C4_02430W_A, C4_02670W_A, DNF3, C4_03130W_A, C4_03190W_A, C4_03200C_A, C4_03290W_A, C4_03410W_A, C4_03600C_A, C4_03740W_A, C4_03770W_A, C4_04230W_A, C4_04240C_A, C4_04500C_A, C4_04510W_A, C4_04620C_A, C4_04650W_A, C4_04760C_A, C4_04820C_A, C4_05220C_A, C4_05330C_A,
C4_05340W_A, C4_05590W_A, C4_06710W_A, C4_06790W_A, C4_06960W_A, C4_07000W_A, C4_07130W_A, C4_07200C_A, C5_00050W_A, C5_00130C_A, C5_00230C_A, C5_00350C_A, C5_00820W_A, PPR4, C5_01170W_A, C5_01230C_A, C5_01300C_A, C5_01350W_A, C5_01590W_A, C5_02070C_A, C5_02350C_A, C5_02500C_A, C5_02640W_A, HIR2, C5_03040W_A,
C5_03120W_A, C5_03260C_A, C5_03410C_A, C5_03470C_A, C5_03480C_A, C5_03510C_A, C5_03880C_A, C5_03970W_A, C5_04310W_A, C5_04420W_A, C5_04530W_A, C5_04840C_A, C5_04860C_A, C5_05010W_A, C5_05070W_A, C5_05200C_A, C5_05250C_A, C5_05270C_A, C5_05340W_A, C6_00520W_A, C6_00690W_A, C6_00900C_A, AEP1, C6_01210W_A, C6_01220C_A,
C6_01400W_A, C6_01420C_A, PMP1, C6_01780C_A, C6_01880W_A, C6_01960W_A, C6_02460C_A, C6_02580W_A, C6_02650C_A, C6_02690C_A, C6_02900C_A, C6_02940C_A, C6_02960W_A, C6_02990W_A, C6_03070C_A, C6_03150C_A, EMF1, C6_03420W_A, CCZ1, C6_03730C_A, C6_04230W_A, C6_04340W_A, C6_04370W_A, C6_04410C_A, C6_04450W_A,
C6_04510C_A, CTR9, C7_00580C_A, C7_00590W_A, C7_01020C_A, C7_01030C_A, C7_01150W_A, C7_01190W_A, C7_01270C_A, C7_01440W_A, C7_01510W_A, COE2, C7_01660C_A, NSL1, C7_01950W_A, C7_02120C_A, C7_02210W_A, C7_02310C_A, C7_02340C_A, C7_02610C_A, C7_02630W_A, C7_03000C_A, C7_03200C_A, C7_03470W_A, C7_03680W_A,
C7_03830C_A, C7_03990C_A, C7_04160W_A, C7_04200C_A, CAF16, CAP4, CAS1, CAS5, CBK1, CBR1, CCE1, CDC14, CDC19, CDC21, CDC28, CDC6, CDC73, CDR2, CEX1, CFL1, CHS6, CHT4, CIRT4B, CKS1, CMK1,
CMP1, COQ4, COX15, CR_00040C_A, CR_00090C_A, CR_00130C_A, CR_00350W_A, CR_00430C_A, CR_00450C_A, CR_00490W_A, CR_00530W_A, CR_00570W_A, CR_00600C_A, CR_00820C_A, CR_00870C_A, CR_01100C_A, CR_01370C_A, CR_01410C_A, CR_01490C_A, CR_01560W_A, CR_01810C_A, CR_01820W_A, BIO4, BIO3, CR_01950W_A,
CR_02260C_A, CR_02300C_A, CR_02500W_A, NUE1, CR_02770C_A, CR_02800C_A, CR_02880W_A, CR_02890C_A, CR_03020C_A, DOM34, CR_03080C_A, CR_03110W_A, CR_03200C_A, VHT1, CR_03400W_A, CR_03440W_A, CR_03470W_A, CR_03510W_A, CR_03670W_A, CR_03740C_A, CR_04390C_A, CR_04460C_A, CR_04600W_A, CR_04610C_A, CR_04850C_A,
CR_04920W_A, BIR1, CR_05150W_A, CR_05330W_A, CR_05840W_A, CR_06100C_A, CR_06290C_A, CR_06320C_A, CR_06430W_A, CR_06550C_A, CR_06570C_A, ICE2, CR_06840W_A, CR_07110C_A, CR_07140C_A, CR_07320C_A, CR_07340C_A, CR_07670W_A, CR_07690W_A, CR_08170C_A, CR_08280W_A, CR_08300C_A, UBC9, CR_08590W_A, CR_09090C_A,
CR_09150W_A, CR_09490W_A, CR_09510C_A, CR_09670C_A, CR_09930W_A, CR_10060W_A, CR_10190C_A, CR_10420W_A, CR_10750C_A, CR_10830C_A, CSH1, CSM3, CWH43, CYP1, DAC1, DAK2, DAL81, DAP1, DBP7, DBP8, DCC1, DCK1, DES1, DIT1, DOT1,
DPS1-1, DUR1,2, DUS4, DUT1, ECM14, ECM39, EIF4E, ELF1, EMC9, ENO1, ERG1, ERG26, ERG27, ERG3, ERG9, ERV1, ERV25, ERV29, EXM2, EXO70, FAS1, FAV3, FBA1, FCR1, FDH1,
FDH3, FET34, FGR15, FGR51, FGR6-10, FLC2, FMA1, FMT1, FUR1, FUS1, GAD1, GAL1, GAL102, GCA2, GEA2, GEF2, GIT2, GLK1, GLK4, GLO3, GPH1, GPM1, GPX2, GRR1, GRX3,
GSL2, GUS1, GUT2, HAK1, HAT1, HEM13, HEM14, HEM4, HGT6, HGT7, HIS1, HMI1, HNM4, HOG1, HRT2, HST7, HSX11, HTS1, HXK1, HXK2, HYS2, IFA14, IFD6, IFE1, IFE2,
IFF9, IFM1, IFR1, ILV3, IMH3, INO1, IRO1, ISC1, ISY1, KCS1, KRE6, LAS1, LIP4, LIP6, LPG20, LRO1, LYP1, MAD2, MAL31, MBP1, MCM2, MDH1-3, MDJ2, MDL1, MDL2,
MEC1, MED10, MED17, MEF2, MET16, MET6, MEX67, MIA40, MIS11, MMS21, MNN14, MNN22, MNT1, MNT3, MOH1, MON2, MRP20, MRP7, MRPL10, MRPL27, MRPL40, MRPL6, MRPL8, MRS2, MSF1,
MSM1, MSS116, MSW1, MTG1, MTLA2, MTM1, MTR10, MUP1, NAG1, NAM2, NAT4, NCE4, NEP1, NHX1, NIP100, NOP14, NUO2, NUP188, OCH1, OFD1, OPI1, OPT2, OPT7, ORC3, OSM1,
OST1, PAD1, PAM17, PAM18, PBS2, PDC11, PDE1, PDR6, PDX3, PEL1, PEX2, PEX3, PFK1, PGA15, PGA19, PGA4, PGA42, PGA43, PGK1, PHM5, PHO100, PHO114, PIF1, PIL1, PIM1,
PLC2, PMT4, PMT6, POB3, POL32, PPH21, PPH3, PRA1, PRO3, PRP22, PRP3, PRS, PSD2, PTC4, PTH1, PTR3, PUS4, PZF1, RAC1, RAD18, RAD50, RAM1, RAS2, RCA1, RFC3,
REP1, RER2, RET2, RFC4, RFC5, RHO3, RHR2, RIB3, RIT1, RNR1, RNR22, ROD1, RPA34, RPB7, RPO41, RRP42, RRP6, RRS1, RSM22, RSN1, RTA3, RVS162, SAM35, SAM37, SAP9,
SAP98, SCO1, SCS7, SCT2, SDH1, SEC1, SEC15, SEC6, SHY1, SKI2, SKI3, SKI8, SLC1, SLD5, SMC6, SOD6, SOU2, SPC19, SPP1, SPR28, SPT14, SRB1, SSH1, SSP96, STE3,
SUR2, SWD1, SWD2, SYS1, TDH3, TEP1, TES1, TFP1, THG1, THI6, TIF3, TIM12, TIM17, TIM21, TIM23, TIM54, TOP1, TPI1, TPS3, TRK1, TRM9, TRY2, TUB4, TUF1, TYE7,
UAP1, UBA4, UGP1, ULP1, URK1, VMA11, VMA22, VPH2, VPS53, VPS70, WOR4, XKS1, XYL2, YAE1, YAF9, YBL053, YCP4, YHB1, YHB5, YHM1, YML6, YUH2, ZCF26, tE(UUC)1

RNA-seq - wt vs TF mutant (indirect evidence; PMID 28348062). Strain SC5314. Condition: YNB medium growth + GlcNAc during 30 min, 37.C. Genes positively regulated (736):
AAF1, ABP2, ACF2, ACH1, ACO2, AFG3, AGE2, AHR1, AKL1, ALI1, ALS1, ALS2, ALS3, ALS5, ALS7, APG7, APL2, ARC18, ARG1, ARG3, ARG5,6, ARG81, ARO9, ASE1, ATM1,
ATP6, AVT4, AXL2, BEM1, BEM2, BIO2, BNA4, BOI2, BRG1, BUD5, C1_00020C_A, C1_00330C_A, C1_00530C_A, C1_00570C_A, C1_00880W_A, C1_00980W_A, C1_01090C_A, C1_01150C_A, C1_01250W_A, C1_01360C_A, C1_01580W_A, C1_01680C_A, C1_01710W_A, C1_02240W_A, C1_02740C_A,
C1_02800W_A, C1_03140W_A, C1_03280W_A, C1_03910C_A, C1_03920C_A, NUE2, C1_03960C_A, C1_04030W_A, C1_04370C_A, C1_04720W_A, C1_04820C_A, C1_04840C_A, C1_05010C_A, C1_05230W_A, C1_05270C_A, C1_05650W_A, C1_05790W_A, C1_05930C_A, C1_05990C_A, C1_06070W_A, SKY1, C1_06120C_A, C1_06410W_A, C1_06420C_A, C1_06560W_A,
KIN28, C1_06830W_A, C1_06840C_A, C1_07260C_A, C1_07280C_A, C1_07820W_A, ECO1, C1_07840W_A, C1_07980C_A, C1_07990C_A, C1_08490W_A, C1_08610C_A, C1_08690W_A, C1_08760W_A, C1_08920W_A, RFA3, C1_10060C_A, C1_10190W_A, C1_10410W_A, C1_10420C_A, C1_10470W_A, C1_10630C_A, C1_11080W_A, C1_11150W_A, C1_11510C_A,
C1_11620W_A, C1_11690W_A, C1_11740W_A, C1_11770C_A, C1_11900C_A, C1_11930W_A, C1_12240C_A, C1_12280C_A, C1_12370W_A, C1_12430W_A, C1_12470W_A, C1_12530C_A, C1_12610W_A, C1_12630C_A, MMS2, C1_12710C_A, C1_12840W_A, C1_12950W_A, C1_13100W_A, C1_14090W_A, C1_14320C_A, C2_00270C_A, RSC58, C2_00700W_A, C2_00940W_A,
C2_01030W_A, C2_01240C_A, ENT2, C2_01740C_A, C2_01760C_A, C2_01860C_A, C2_02270C_A, C2_02280W_A, C2_02710C_A, MUD2, C2_02870W_A, ERI1, C2_03900C_A, C2_03950W_A, C2_04000C_A, C2_04130W_A, C2_04320W_A, C2_04330C_A, C2_04410W_A, C2_04490W_A, C2_04750W_A, C2_04790C_A, C2_04820W_A, C2_04850C_A, C2_05040C_A,
C2_05220C_A, C2_05330C_A, C2_05390C_A, C2_05530C_A, C2_05580W_A, C2_05640W_A, C2_05670C_A, C2_06200C_A, C2_06490W_A, C2_06740W_A, C2_07030C_A, C2_07190C_A, C2_07220W_A, C2_07270W_A, C2_07370W_A, C2_07410W_A, C2_07440C_A, C2_07720C_A, C2_07800W_A, C2_07980W_A, C2_08330W_A, C2_08740W_A, C2_08750W_A, C2_08990C_A, C2_09420W_A,
C2_09670C_A, C2_09680W_A, C2_09690C_A, COE1, C2_09910C_A, C2_10060C_A, C2_10130W_A, C2_10630W_A, C2_10870W_A, C3_00450C_A, C3_00470W_A, C3_00620C_A, C3_00790W_A, C3_01020W_A, C3_01120W_A, C3_01130C_A, C3_01190C_A, C3_01680C_A, C3_01800C_A, C3_01850W_A, PMP3, C3_02030W_A, C3_02180C_A, C3_02210C_A, PET111,
C3_02760C_A, C3_03190C_A, C3_03230C_A, C3_03270W_A, C3_03330C_A, C3_03540W_A, C3_03830W_A, C3_04130W_A, C3_04260W_A, C3_04540C_A, C3_04650W_A, C3_04800C_A, C3_05020W_A, C3_05320W_A, C3_05440C_A, C3_05550C_A, C3_05760W_A, C3_05850W_A, C3_05990C_A, C3_06150W_A, C3_06240C_A, C3_06530W_A, C3_06540C_A, C3_06800C_A, C3_07030C_A,
C3_07430W_A, C3_07880C_A, C3_07900C_A, C4_00030C_A, C4_00070C_A, C4_00290C_A, C4_00410W_A, C4_00500W_A, MMM1, C4_00610W_A, C4_00660W_A, C4_00740W_A, C4_00880W_A, C4_01140C_A, C4_01420W_A, C4_01910W_A, C4_01960C_A, C4_01990W_A, C4_02430W_A, C4_02460W_A, SLX4, C4_02670W_A, C4_02740W_A, C4_03000C_A, C4_03080W_A,
C4_03130W_A, C4_03200C_A, C4_03230C_A, C4_03410W_A, C4_03460C_A, C4_03690C_A, C4_03750C_A, C4_03770W_A, C4_03950C_A, C4_04090C_A, C4_04240C_A, C4_04300C_A, C4_04380C_A, C4_04560C_A, C4_04600C_A, C4_04760C_A, C4_04860W_A, C4_04920W_A, HUB1, C4_05160C_A, C4_05310W_A, C4_05350W_A, C4_05590W_A, C4_05640C_A, C4_05830W_A,
C4_05890W_A, C4_05900C_A, NUM11, C4_06280C_A, SYF1, C4_06420W_A, C4_06430C_A, C4_06450W_A, C4_06710W_A, C4_07140W_A, C4_07210W_A, C5_00130C_A, C5_00320W_A, C5_00350C_A, DNF2, C5_00620W_A, C5_00820W_A, C5_01050C_A, PPR4, C5_01220W_A, C5_01490C_A, C5_01560C_A, C5_01590W_A, C5_01890W_A, C5_01930W_A,
C5_02520W_A, C5_02740W_A, HIR2, C5_02990W_A, C5_03030W_A, C5_03100C_A, C5_03140C_A, C5_03290C_A, C5_03470C_A, C5_03480C_A, C5_03560W_A, C5_03690W_A, C5_03830C_A, C5_03850W_A, C5_03870C_A, C5_03960W_A, C5_04150C_A, C5_04260W_A, C5_04340W_A, C5_04360C_A, C5_04530W_A, C5_04980W_A, C5_04990W_A, C5_05140W_A, C5_05200C_A,
C5_05210W_A, C5_05250C_A, C5_05510C_A, C6_00550W_A, C6_00640C_A, C6_00700C_A, C6_00710W_A, C6_00770C_A, C6_00900C_A, C6_01050W_A, C6_01380C_A, C6_01590W_A, C6_01850W_A, SLM2, C6_02090C_A, CMI1, C6_02210W_A, C6_02370C_A, C6_02460C_A, C6_02810C_A, C6_02880W_A, C6_02980C_A, C6_03040C_A, C6_03070C_A, C6_03180C_A,
EMF1, C6_03290W_A, C6_03370W_A, C6_03540W_A, C6_03620C_A, C6_03730C_A, C6_03780C_A, C6_03910C_A, C6_04060W_A, C6_04140C_A, C6_04290W_A, C6_04400W_A, C6_04510C_A, C7_00030W_A, C7_00150W_A, C7_00590W_A, C7_00840C_A, C7_01020C_A, C7_01040C_A, MSC3, MDM12, C7_01600W_A, C7_01610W_A, C7_01960W_A, C7_01990C_A,
C7_02120C_A, C7_02460C_A, C7_02530C_A, DOA10, C7_03000C_A, C7_03040W_A, C7_03380W_A, C7_03410C_A, C7_03480W_A, C7_03640C_A, C7_03690W_A, C7_03780C_A, C7_03860W_A, SSQ1, C7_04310C_A, C7_04320W_A, CAN1, CAS1, CAS4, CBK1, CDC27, CDC53, CDC73, CEK1, CET1,
CEX1, CGR1, CHS4, CHS6, CKB1, CKS1, CLA4, CMP1, CNB1, COB, COQ4, COQ5, COX11, COX15, COX17, COX2, CPA1, CPH1, CPP1, CRZ1, CR_00090C_A, CR_00130C_A, CR_00430C_A, CR_00570W_A, CR_00750C_A,
CR_00870C_A, PRP40, CR_01370C_A, CR_01720W_A, CR_01790C_A, BIO4, CR_02060W_A, FRK1, CR_02460W_A, CR_02630C_A, CR_02770C_A, ATG13, MRP21, CR_03080C_A, CR_03110W_A, CR_03120W_A, CR_03240C_A, VHT1, CR_03350C_A, CR_03700C_A, CR_03870W_A, CR_04140W_A, CR_04370W_A, CR_04600W_A, CR_04860C_A,
CR_05330W_A, CR_05460W_A, CR_05540C_A, MDM36, CR_06320C_A, CR_06520C_A, CR_07340C_A, CR_07350W_A, CR_07670W_A, CR_07840C_A, CR_07850W_A, CR_08040W_A, CR_08400C_A, CR_08980C_A, CR_09010C_A, CR_09090C_A, CR_09410W_A, CR_09490W_A, CR_09670C_A, CR_09840C_A, CR_10060W_A, CR_10280W_A, CR_10510W_A, VPS3, BPL1,
CR_10800C_A, CSR1, CST20, CTN1, CUP2, CYC1, DAK2, DAP1, DBR1, DLD2, DPM3, DRE2, EAF3, EAP1, ECM22, ECM7, END3, EPL1, ERG28, ERG8, ERV1, ESP1, EXG2, EXM2, FAV2,
FBA1, FDH1, FGR17, FMA1, GAC2, GAL1, GCA1, GIN4, GLC3, GOR1, GPA2, GPX2, GSG1, HAP41, HAP42, HAP43, HEM13, HGC1, HIP1, HRQ2, HSK3, HSP21, HSP60, HWP1, HXK1,
HXK2, IAH1, ICL1, IFE2, IFF6, IFM1, ILV2, INN1, INO1, INT1, IPK1, IRA2, IRO1, KAR9, KIP1, KRE5, KRE6, KSP1, LAG1, LAP3, LTE1, LYS142, MAK32, MAL31, MAM33,
MAS1, MAS2, MCU1, MDH1-1, MDJ1, MDM10, MED15, MET13, MGE1, MIA40, MID1, MIG1, MIH1, MLH3, MNL1, MNN13, MNN14, MRP2, MRP20, MRPL10, MRPL27, MRPL37, MRPL40, MRPL6, MRPL8,
MRPS9, MRS7, MSB2, MSF1, MSK1, MSM1, MSO1, MSS51, MYO2, NAD2, NAD4, NAG1, NAM2, NAT4, NAT5, NBP35, NIP100, NOT3, NOT4, NOT5, NPR1, NUP84, OPT6, ORC3, OST1,
OXR1, PAN3, PCL7, PCT1, PDC11, PDC2, PDE2, PDR6, PEX6, PEX8, PFK2, PGA15, PGA37, PGA43, PGA7, PHM5, PHO86, PIM1, PLB2, PLB4.5, PMA1, POL5, PPG1, PPR1, PPZ1,
PRE10, PTH2, PTP2, RAC1, RAD10, RAM1, RAS2, RAT1, RBF1, RBT1, RCE1, RDN25, RDN5, REP1, RFX2, RGD3, RGT1, RIB3, RIM15, RIM8, RIM9, RIT1, RNR21, ROM2, RPB11,
RPD3, RPM2, RPO41, RSN1, RSP5, RVS162, SAH1, SAP1, SAP2, SCO1, SCT2, SDC1, SDH1, SEC2, SEC5, SEF1, SET3, SFU1, SHY1, SIN3, SKI2, SMC4, SMD2, SNR52, SOK1,
SPO72, SSC1, SSN6, STB5, STE11, STR2, SUC1, SWE1, SYS3, TCC1, TEA1, TEC1, TEP1, TERT, TES15, TFC4, TGL99, TIM10, TIM12, TIM22, TIM54, TIM9, TIP20, TIP41, TLG2,
TLO11, TOK1, TOM40, TSC2, TUF1, UEC1, UGA1, UGA33, ULP3, UME6, VAM3, VAN1, VMA4, VPS35, VPS4, VPS51, VPS53, WAL1, WHI3, WOR3, WOR4, WSC4, XKS1, YAH1, YFH1,
YHB1, YHB5, YML6, YPS7, ZCF10, ZCF18, ZCF29, ZCF3, ZFU2, tL(AAG)1, tR(CCG)1

RNA-seq - wt vs TF mutant (indirect evidence; PMID 28348062). Strain SC5314. Condition: Galactose growth, 37.C. Genes negatively regulated (350):
AAP1, AFG1, AGA1, ALS5, AOX2, ARF3, ARG1, ARG2, ARG3, ARG4, ARG5,6, ARO7, ATF1, ATX1, BAT21, BMT3, BMT7, C1_01090C_A, C1_01510W_A, C1_01540W_A, C1_02160W_A, C1_03180W_A, C1_03660W_A, C1_03870C_A, C1_03910C_A,
C1_04350C_A, C1_04990C_A, C1_05920W_A, C1_06340W_A, C1_06390W_A, C1_06440C_A, C1_07040C_A, RTT102, C1_07320W_A, C1_07990C_A, C1_09240C_A, C1_09300C_A, C1_09390W_A, C1_10170W_A, C1_10310W_A, C1_10350C_A, C1_10980W_A, C1_11080W_A, C1_11940C_A, CWP419, C1_12610W_A, C1_12640W_A, C1_12690C_A, C1_12820C_A, C1_12910W_A,
C1_12990W_A, C1_13040C_A, C1_13500C_A, C1_13560W_A, C1_14160W_A, C1_14270W_A, C1_14470W_A, C2_00840W_A, C2_00870W_A, C2_00880W_A, C2_00890W_A, C2_01540W_A, C2_01760C_A, C2_02170W_A, C2_02580W_A, C2_02630W_A, C2_02670C_A, BNA31, C2_04070C_A, C2_04750W_A, C2_05400W_A, C2_05580W_A, C2_05590C_A, C2_05600W_A, C2_05860C_A,
C2_06620W_A, C2_06800C_A, C2_07240C_A, C2_07760W_A, C2_08180C_A, C2_08260W_A, C2_08320C_A, C2_08510W_A, IRF1, C2_08900W_A, C2_09660W_A, C2_09760W_A, C2_10020C_A, PPR7, C2_10130W_A, MET32, C2_10300C_A, C2_10330C_A, C2_10730W_A, C3_01020W_A, C3_01060W_A, C3_01310W_A, C3_01780C_A, C3_02330C_A, PET111,
BET5, C3_04120C_A, C3_05080W_A, C3_05460W_A, C3_05510W_A, C3_05540C_A, C3_06400C_A, C3_06420C_A, C3_06760W_A, C3_06950W_A, EVP1, C3_07820W_A, C4_00860C_A, C4_00880W_A, C4_01130C_A, C4_01340W_A, C4_01560C_A, C4_01630C_A, C4_02520C_A, C4_03000C_A, C4_04520W_A, C4_05230C_A, C4_05350W_A, C4_05360C_A, C4_05900C_A,
C4_05980C_A, C4_07080C_A, C5_00310C_A, C5_00920W_A, C5_01540W_A, C5_01730W_A, C5_02480W_A, C5_02510C_A, C5_02590C_A, C5_03430W_A, C5_03460C_A, C5_03510C_A, C5_03630C_A, C5_03700C_A, C5_03710C_A, C5_03970W_A, C5_04890C_A, C5_04950C_A, C6_00210W_A, C6_00500C_A, C6_01520W_A, C6_01550C_A, C6_01890C_A, C6_02350C_A, C6_02660C_A,
C6_02880W_A, C6_02970C_A, C6_03390W_A, C6_03440W_A, C6_03520C_A, C6_03530C_A, C6_03800C_A, C6_03990C_A, C7_00130W_A, C7_00630C_A, C7_01030C_A, C7_01040C_A, C7_01400C_A, C7_01680C_A, C7_02280W_A, C7_02310C_A, C7_02420C_A, C7_02430C_A, C7_02540W_A, DOA10, C7_03140W_A, C7_03880C_A, C7_04150W_A, C7_04210C_A, CDC54,
CEK1, CFL2, CFL4, CHL4, CHR1, CHT2, CHT3, CLG1, CLN3, CPA1, CRZ2, CR_00380W_A, CR_00460C_A, CR_00500C_A, PRP24, CR_02030C_A, CR_02570C_A, CR_02590C_A, CR_03190C_A, CR_03360W_A, CR_03540W_A, CR_03780C_A, TAF12L, CR_04150W_A, CR_05470C_A,
CR_06190C_A, CR_06630W_A, CR_06920W_A, CR_07680C_A, CR_08830W_A, CR_09310W_A, PRP4, CR_09610C_A, CR_09740W_A, CR_10260W_A, CR_10460W_A, CR_10610C_A, CSP1, CTA8, CTN1, CTR1, CYB5, DAG7, DAL1, DAL4, DEF1, DFG16, DIM1, DRS1, ECM3,
ECM331, ENP2, ERB1, ERD1, ERG2, ERG25, ERG6, FAD3, FAV2, FET31, FGR6-1, FMA1, FMP45, FUR1, GAL7, GCA1, GIG1, GIT1, GPD1, HCM1, HEX1, HGC1, HGT10, HGT13, HIT1,

Regulon: RON1 regulon
Systematic name: CR_04250W_A
Product: uncharacterized protein
